# T-box(Trp) regulon

Organism: Streptococcus uberis 0140J
Source: RegPrecise 3
Regulator type: RNA regulatory element
Size: 1 genes in 1 operons
Method: comparative genomics reconstruction; positions are relative to the first gene's start codon

Regulated operons:
- trpS. Element: TAAAATAATTTTGAA... at -272 (score 98.3). Genes: trpS (SUB1863): Tryptophanyl-tRNA synthetase (EC 6.1.1.2) ## type 2.

Biological process: Amino acid metabolism
Effector: Trp-tRNA
Regulator family: RF00230
Regulog: T-box(Trp) - Streptococcaceae
